CYP19A1 (Homo sapiens): relations recorded in PathBank
Pathway Commons derived these pairs by rule from the database's reactions. Any PMIDs belong to those reactions, and may not test the pair.

CYP19A1 catalyses a step that precedes the step catalysed by CYP1A1 [PMID 9435150, 10910964, 11186135, 15142886, 15377160, 15507517 and 11 more]; CYP3A5 [PMID 16949385, 26239802, 31102695, 34189909]; ENTPD5; MTHFD1 [PMID 1881876, 2171939, 3053686, 3871768, 4370479, 8076586]; MTHFD1L [PMID 4370479, 16171773].